Organism: Bordetella bronchiseptica (strain ATCC BAA-588 / NCTC 13252 / RB50) (Alcaligenes bronchisepticus)

Sub-pathway: (S)-malate from fumarate
Step 1 of 1: Fumarate hydratase class II, gene fumC (BB4054), UniProt Q7WG65, EC 4.2.1.2
  (S)-malate = fumarate + H2O [RHEA:12460]
  Location: Cytoplasm
  Evidence for the pathway: by sequence model

Sub-pathway: succinate from succinyl-CoA (ligase route)
Step 1 of 1: Succinate--CoA ligase [ADP-forming] subunit beta, gene sucC (BB2081), UniProt Q7WKM5, EC 6.2.1.5
  succinyl-CoA + ADP + phosphate => succinate + ATP + CoA [RHEA:17661]
  succinyl-CoA + GDP + phosphate => GTP + succinate + CoA [RHEA:22120]
  Cofactors: Mg(2+)
  Function: Succinyl-CoA synthetase functions in the citric acid cycle (TCA), coupling the hydrolysis of succinyl-CoA to the synthesis of either ATP or GTP and thus represents the only step of substrate-level phosphorylation in the TCA. The beta subunit provides nucleotide specificity of the enzyme and binds the substrate succinate, while the binding sites for coenzyme A and phosphate are found in the alpha subunit.
  Evidence for the pathway: by sequence model

Pathway: tricarboxylic acid cycle (carbohydrate metabolism) in Bordetella bronchiseptica (strain ATCC BAA-588 / NCTC 13252 / RB50) (Alcaligenes bronchisepticus).
